MNXR122215: reaction in the MetaNetX namespace

Reaction: camalexin (MNXM10868) + CO2 (MNXM13) + an oxidized flavin (MNXM729100) + 2 H2O (WATER) = dihydrocamalexic acid (MNXM163356) + a reduced flavin (MNXM728238) + O2 (MNXM735438)
Not balanced or not checked.
Compounds:
- camalexin (MNXM10868; chebi:22990), C11H8N2S, charge 0, SMILES C1=CC2=C(C=C1)C(C1=NC=CS1)=CN2
- CO2 (MNXM13; chebi:16526), CO2, charge 0, SMILES O=C=O
- an oxidized flavin (MNXM729100; chebi:60531), C12H8N4O2*, charge -1, SMILES [*]N1C2=CC(C)=C(C)C=C2N=C2C(=O)[N-]C(=O)N=C21
- H2O (WATER; mnx:WATER), H2O, charge 0, SMILES [H]O[H]
- dihydrocamalexic acid (MNXM163356; chebi:47794), C12H10N2O2S, charge 0, SMILES O=C(O)C1CSC(C2=CNC3=C2C=CC=C3)=N1
- a reduced flavin (MNXM728238; chebi:62787), C12H11N4O2*, charge 0, SMILES [*]N1C2=CC(C)=C(C)C=C2NC2=C1NC(=O)NC2=O
- O2 (MNXM735438; chebi:15379), O2, charge 0, SMILES O=O

The same reaction in each source database:
- MetaCyc RXN-8275: (R)-dihydrocamalexate + a reduced [NADPH-hemoprotein reductase] + dioxygen + H+ => camalexin + CO2 + 2 H2O + an oxidized [NADPH-hemoprotein reductase]
